L-valine biosynthesis in Acaryochloris marina (strain MBIC 11017)

Class: Amino-acid biosynthesis

Sub-pathway: L-valine from pyruvate
Step 2 of 4: Ketol-acid reductoisomerase (NADP(+)), gene ilvC (AM1_5555), UniProt B0CE35, EC 1.1.1.86
  (2R)-2,3-dihydroxy-3-methylbutanoate + NADP(+) = (2S)-2-acetolactate + NADPH + H(+) [RHEA:22068]
  (2R,3R)-2,3-dihydroxy-3-methylpentanoate + NADP(+) = (S)-2-ethyl-2-hydroxy-3-oxobutanoate + NADPH + H(+) [RHEA:13493]
  Cofactors: Mg(2+)
  Evidence for the pathway: by sequence model
Step 3 of 4: Dihydroxy-acid dehydratase, gene ilvD (AM1_3143), UniProt B0CEN4, EC 4.2.1.9
  (2R)-2,3-dihydroxy-3-methylbutanoate => 3-methyl-2-oxobutanoate + H2O [RHEA:24809]
  (2R,3R)-2,3-dihydroxy-3-methylpentanoate => (S)-3-methyl-2-oxopentanoate + H2O [RHEA:27694]
  Cofactors: [2Fe-2S] cluster, Mg(2+)
  Evidence for the pathway: by sequence model
